Phenylpropanoid biosynthesis in Acinetobacter baylyi ADP1
Subsystem of OptFlux repository model iAbaylyiV4, a genome-scale metabolic model of Acinetobacter baylyi ADP1. It holds 1 reaction and 1 gene.
The model file names no subsystems; reactions are grouped by the subsystem or pathway that their identifiers have in BiGG, VMH, KEGG or MetaCyc, so a group may be only a fragment of its pathway.

1. 4-coumarate--coa ligase
   4-coumarate + coenzyme a + atp -> amp + pyrophosphate + coumaroyl-coa  (cytosol)
   Genes: ACIAD_RS07950